WRAP73 (Homo sapiens): relations recorded in Comparative Toxicogenomics Database
This database curates links between chemicals and genes. Its gene-to-gene pairs are inferred by rule, often only because both genes are linked to the same chemical, so the cited papers may not show a direct effect.

WRAP73 has its state changed by ABCB1 [PMID 25728017, 28903495]; ALAD [PMID 16341691, 19515364, 20510440, 28903495, 30025905, 30081045]; ALDH2 [PMID 28212632, 28903495]; BACH1 [PMID 28903495, 36096218]; GCLM [PMID 25728017, 28903495]; GSTT1 [PMID 25728017, 28903495]; HECTD4 [PMID 28212632, 28903495]; MT2A [PMID 22005883, 28903495]; MYL2 [PMID 28212632, 28903495]; SLC11A2 [PMID 25483413, 28903495]; SLC4A7 [PMID 17687451, 28903495]; STIM1 [PMID 24953315, 28903495]; TRPC1 [PMID 24953315, 28903495]; VDR [PMID 19515364, 20692022, 23433214, 28903495].
WRAP73 is affected by 2-methylcholine [PMID 21179406]; 2-palmitoylglycerol [PMID 37199045]; CGP 52608 [PMID 28238834]; N(alpha)-methyl-L-tryptophan [PMID 31054353]; benzo[a]pyrene [PMID 27901495]; benzo[a]pyrene diol epoxide I [PMID 19150397]; butan-1-ol [PMID 29432896]; caffeine [PMID 35688186]; cisplatin [PMID 27392435]; fonofos [PMID 22847954]; lead(0) [PMID 28903495]; methyl methanesulfonate [PMID 23649840]; parathion [PMID 22847954]; sunitinib [PMID 31533062]; temozolomide [PMID 31758290]; terbufos [PMID 22847954]; valproic acid [PMID 17292431, 25979313, 29154799].
WRAP73 is in a complex with RORA.